Organism: Bacillus subtilis subsp. subtilis str. 168
Source: Abasy Atlas

Repressed targets (12):
- bioB (BSU30200), biotin synthase: weak evidence
- bioF (BSU30220), 8-amino-7-oxononanoate synthase: weak evidence
- bioD (BSU30210), ATP-dependent dethiobiotin synthetase BioD: weak evidence
- ytbQ (BSU30180), hypothetical protein: weak evidence
- bioK (BSU30230), L-lysine-8-amino-7-oxononanoate aminotransferase: weak evidence
- bioI (BSU30190), biotin biosynthesis cytochrome P450: weak evidence
- yhfT (BSU10360), acyl--CoA ligase: weak evidence
- phoE (BSU10340), phosphatase PhoE: weak evidence
- bioW (BSU30240), 6-carboxyhexanoate--CoA ligase: weak evidence
- yhfS (BSU10350), acetyl-CoA acetyltransferase: weak evidence
- bioY (BSU10370), biotin transporter BioY: weak evidence
- bioYB (BSU32030), biotin transporter BioYB: weak evidence

Regulon: birA regulon
Regulator gene: BSU22440, biotin acetyl-CoA-carboxylase ligase and biotin regulon repressor (BirA-biotinoyl-5'-AMP)
